Pathway figure: Production of Tartrates by Cyanide-Mediated Dimerization of Glyoxylate: A Potential Abiotic Pathway to the Citric Acid Cycle
Paper: Production of Tartrates by Cyanide-Mediated Dimerization of Glyoxylate: A Potential Abiotic Pathway to the Citric Acid Cycle. Christopher Butch, et al. J Am Chem Soc. 2013 Sep 11;135(36):13440-13445. PMC3777280, S5

Caption: . A Potential Abiotic Pathway to the Citric Acid Cycle.
